Proposed signaling pathway induced by mito-metformin10 in PDACs
Modified metformin as a more potent anticancer drug: Mitochondrial inhibition, redox signaling, antiproliferative effects and future EPR studies. Balaraman Kalyanaraman, et al. Cell Biochem Biophys. ;75(3-4):311-317. PMC5680142, F6

Proposed signaling pathway induced by mito-metformin10 in PDACs. Block arrows indicate the changes observed upon cell treatment with Mito-Met10.
